Pathway figure: Matrix metalloproteinases and small artery remodeling
Paper: Matrix metalloproteinases and small artery remodeling. Luis A. Martinez-Lemus, et al. Drug Discov Today Dis Models. 2011 Spring;8(1):21-28. PMC3223939, F1
Candidate Homo sapiens genes, from OCR of the figure and alias matching: NRAS, KRAS, HRAS

Caption: In hypertension, small resistance arteries are exposed to stimuli, such as, an increased level of sympathetic stimulation, an increased exposure to angiotensin-II and other components of the renin-angiotensin system (RAS), and/or an augmented level of intraluminal pressure. These stimuli induce vasoconstriction though processes that involve the synthesis and activation of MMPs, the production of reactive oxygen species (ROS), and a ROS-dependent activation of MMPs. Prolonged vasoconstriction in turn induces inward eutrophic remodeling via mechanisms that involve the activation of tissue-type transglutaminase (TG2) and the repositioning of smooth muscle cells. It remains to be determined whether a prolonged activation of MMPs and ROS is associated with the activation of TG2 and whether it participates in allowing smooth muscle cells to move within the vascular wall to increase their overlap and each occupy a greater proportion of the wall circumference.
